Amica1: innate immunity interactions
Curated in InnateDB. Organism: Mus musculus.

- Amica1 interacts with Irf8 (physical association; Amica1 dna). chromatin immunoprecipitation array, macrophage, ascites, PMID 21731497
- Stat4 interacts with Amica1 (transcriptional regulation; Amica1 dna). chromatin immunoprecipitation array, CD4-positive helper T cell, PMID 19710469